Curated chemical-gene interactions, Comparative Toxicogenomics Database
Organism: Rattus norvegicus

Interactions in context:
- the compound inhibits the reaction [KNG1 results in increased secretion of TAC1 protein] (PMID 22198006)
- the compound inhibits the reaction [Capsaicin results in increased secretion of TAC1 protein] (PMID 22198006)

Compound: cochinchinenin (MeSH C475447)
